Regulon: BirA regulon
Species: Pseudoalteromonas haloplanktis TAC125
Database: RegPrecise 3
Biological process: Biotin biosynthesis
Effector: Biotin
Regulator family: BirA
Regulator locus tag: PSHAa2913
Regulog: BirA - Alteromonadales
Regulator type: Transcription factor
Regulation mode: repressor
Size: 1 genes in 1 operons
Method: comparative genomics reconstruction; positions are relative to the first gene's start codon

Regulated operons:
- bioB. Site: ATGTAAACT-(16)-CGTTGACAA at -99 (score 8). Genes: bioB (PSHAa1609): Biotin synthase (EC 2.8.1.6).
